Reaction catalysed:
- 2 indole-3-pyruvate + 2 ATP = didemethylasterriquinone D + 2 AMP + 2 diphosphate + H(+)
Rhea reactions: 2 indole-3-pyruvate + 2 ATP = didemethylasterriquinone D + 2 AMP + 2 diphosphate + H(+) (RHEA:72975)
Pathways recorded on its proteins:
- Secondary metabolite biosynthesis (1)

Swiss-Prot proteins (1 in 1 organisms):
- Aspergillus nidulans (strain FGSC A4 / ATCC 38163 / CBS 112.46 / NRRL 194 / M139) (Emericella nidulans): tdiA (A7XRY0)

This is EC 6.4.1.12, didemethylasterriquinone D synthase.
Class: Ligases (EC 6.-.-.-) > Forming carbon-carbon bonds (EC 6.4.-.-) > Forming carbon-carbon bonds (EC 6.4.1.-)
Comments:
- Requires Mg(2+).
- The enzyme, characterized from the fungus Aspergillus nidulans, is a non-ribosomal peptide synthase-like enzyme comprising three domains -an adelylation (A) domain, an ayl-carrier protein (ACP) domain, and a thioesterase (TE) domain.
- The enzyme activates (indol-3-yl)pyruvate by adenylation and catalyzes the dimerization/cyclization of two such molecules to form didemethylasterriquinone D.
- Didemethylasterriquinone D is subsequently converted to terrequinone A, a cytotoxic compound that displays a broad range of bioactivities.
